ICOSLG
Organism: Homo sapiens
Identifier: O75144
Protein name: ICOS ligand

Regulation collected from pathway and interaction resources:
1. ICOS (Inducible T-cell costimulator) acts on ICOSLG [Baccin2019, BioGRID, CellPhoneDB, HINT, HPRD, IntAct, NetPath, SPIKE, Wojtowicz2020, connectomeDB2020; PMID 11956294, 16951355, 33033255, 10657606, 11023515, 23954143]
2. PRKCA (Protein kinase C alpha type) activates ICOSLG [PhosphoSite, SIGNOR; PMID 24837102]
3. PRKCB (Protein kinase C beta type) activates ICOSLG [SIGNOR; PMID 24837102]
4. Signalling regulators without a cited paper, each activates ICOSLG: TNF [Wang]
5. Phosphorylation at Ser285 by PRKCA [PhosphoSite, SIGNOR; PMID 24837102]; PRKCB [SIGNOR; PMID 24837102]

Intercellular roles and location: adhesion, cell adhesion, cell surface, cell surface ligand, extracellular, intracellular, ligand, plasma membrane, plasma membrane transmembrane, transmembrane
NetPath pathways: T Cell Receptor (TCR)